MNXR104530: Exchange of Squalene

Reaction: squalene (MNXM1363956) [side 1] = squalene (MNXM1363956) [side 2]
Mass and charge balanced. Transport between compartments.

The same reaction in each source database:
- BiGG EX_sql_e (Exchange of Squalene): Squalene C30H50 [model boundary] = Squalene C30H50 [extracellular]
- BiGG SQLte (Transport of Squalene, Extracellular Space, within Chylomicron): Squalene C30H50 [extracellular] = Squalene C30H50 [cytosol]
- BiGG SQLter (Squalene endoplamic reticular transport): Squalene C30H50 [endoplasmic reticulum] = Squalene C30H50 [cytosol]
- ModelSEED rxn09639 (squalene endoplamic reticular transport; SQLter; squalene transport): Supraene [inside] = Supraene [outside]
- VMH SQLte: squalene [cytosol] => squalene [extracellular]
- VMH SQLtr: squalene [endoplasmic reticulum] => squalene [cytosol]
